Pathway figure: Tumor Microenvironment and its Implications for Antitumor Immunity in Cholangiocarcinoma: Future Perspectives for Novel Therapies
Paper: Tumor Microenvironment and its Implications for Antitumor Immunity in Cholangiocarcinoma: Future Perspectives for Novel Therapies. Hengsong Cao, et al. Int J Biol Sci. 2022;18(14):5369-5390. PMC9461676, F5
Text mining of the figure suggests these Homo sapiens genes: CXCL1, PCAT6, CXCL5, STAT3, OSM

Caption: MDSCs are generated from bone marrow progenitor cellsimmature myeloid cells in the bone marrow and subsequently differentiate from blood vessels into M-MDSCs and G-MDSCs. Negative bacteria secrete CXCL1 to promote M-MDSCs transformation and generation, and M-MDSCs are converted into M0 Macrophages. Stimulation with cytokines such as IFN-γ, TNF-α, GM-CSF, or bacterial endotoxin induced the conversion of M0 Macrophages into M1 Macrophages, and IL-4, IL-10, IL-13, and IC induced the conversion of M0 Macrophages into M2 Macrophages. M2 macrophages induce the production of EMT through IL-10/STAT3 and AKT3/PRAS40 pathways. TWEAK produced by macrophages interacts with the Fn14 receptor on the surface of CCA cells and affects CCA progression. Tumor-derived exosome miR-183-5p up-regulates macrophage PD-L1 expression in TME through 315 miR-183-5p/PTEN/AKT/PD-L1 pathway, which promotes the development of immunosuppression in ICC. TAMs can interact with TANs, activate OSM/IL-11/STAT3 signaling pathway, and promote ICC progression. G-MDSCs were converted to N0 TANs and subsequently IFNs induced TANs to exhibit an anti-tumor N1 phenotype, whereas TGF-β could modulate TANs to exhibit a pre-malignant N2 phenotype. CXCL5 is highly expressed in CCA cells and promotes CCA progression by inducing neutrophil recruitment in tumor tissues via PI3K-Akt and ERK1/2-MAPK.
